Level of organisation: Population
Component: process offspring quantity (VT:1000189), action increased
Component: object male organism (UBERON:0003101), action increased
Upstream events: Induction, Male reproductive tract
Downstream events: Decline, Population

Name: Increased, Male offspring
Key event 1208, AOP-Wiki

Part of:
- Juvenile hormone receptor agonism leading to male offspring induction associated population decline (AOP 201, as adverse outcome)